Organism: Bos taurus
Type: enzyme
General function: Involved in zinc ion binding

## Associated metabolites
Zinc

Protein: Y-linked zinc finger protein (gene ZFY, UniProt A1XCK6, BMDBP02468, locus Xq34)